Reaction: benzaldehyde [side 1] = benzaldehyde [side 2]
Mass and charge balanced. Transport between compartments.
Compounds:
- benzaldehyde (MNXM371; chebi:17169), C7H6O, charge 0, SMILES O=CC1=CC=CC=C1

The same reaction in each source database:
- BiGG: Benzaldehyde [extracellular] = Benzaldehyde [cytosol]
- BiGG: Benzaldehyde [extracellular] = Benzaldehyde [periplasm]
- BiGG: Benzaldehyde [model boundary] = Benzaldehyde [extracellular]

Names: Benzaldehyde transport; Benzaldehyde transport via diffusion (Extra-organism to periplasm); Benzaldehyde exchange

Source identifiers: BiGG BZALt, BiGG BZALtex, BiGG EX_bzal_e
MetaNetX MNXR96364
